MNXR182647: Digalactosyldiacylglycerol synthase

Reaction: UDP + 1-16:0-2-18:2-digalactosyldiacylglycerol = UDP-alpha-D-galactose + 1-18:3-2-16:2-monogalactosyldiacylglycerol
Not balanced or not checked.
EC numbers: 2.4.1.241 (digalactosyldiacylglycerol synthase)

The same reaction in each source database:
- ModelSEED rxn38957 (Digalactosyldiacylglycerol synthase; RXN-1225.c.chlamyexp.CPD-8078_CPD-8163): UDP-galactose + 6 H+ + 1-(9Z,12Z,15Z-octadecatrienoyl)-2-(7Z,10Z-hexadecadienoyl)-3-O-beta-D-galactosyl-sn-glycerol = UDP + 1-16:0-2-18:2-digalactosyldiacylglycerol
